Pathway figure: The GPI biosynthetic pathways of T
Paper: Glycosylphosphatidylinositol biosynthesis validated as a drug  target for African sleeping sickness. Michael A. J. Ferguson. Proc Natl Acad Sci U S A. 2000 Sep 26;97(20):10673-10675. PMC34041, F2

Caption: The GPI biosynthetic pathways of T. brucei and mammalian cells. This is a consensus view based on the work of many groups, reviewed in refs. and . (A) The shaded area represents the pathway in T. brucei procyclic cells and the nonshaded area represents the additional fatty acid remodeling steps and attachment to VSG unique to T. brucei bloodstream forms. (A and B) The location of the MT-III enzyme, encoded by the TbGPI10 and PIG-B genes in the parasite (A) and mammalian (B) cells, respectively, is indicated in red.
